Left side:
- 1-O-hexadecyl-2-acetyl-sn-glycero-3-phosphocholine [2-O-acetyl-1-O-hexadecyl-sn-glycero-3-phosphocholine] (inside): CHEBI:44811; formula C26H54NO7P, charge 0; SMILES CCCCCCCCCCCCCCCCOC[C@H](COP(=O)([O-])OCC[N+](C)(C)C)OC(C)=O
- ATP [ATP(4−)]: CHEBI:30616; formula C10H12N5O13P3, charge -4; SMILES Nc1ncnc2c1ncn2[C@@H]1O[C@H](COP(=O)([O-])OP(=O)([O-])OP(=O)([O-])[O-])[C@@H](O)[C@H]1O
- H2O [water]: CHEBI:15377; formula H2O, charge 0; SMILES O
Right side:
- 1-O-hexadecyl-2-acetyl-sn-glycero-3-phosphocholine [2-O-acetyl-1-O-hexadecyl-sn-glycero-3-phosphocholine] (outside): CHEBI:44811; formula C26H54NO7P, charge 0; SMILES CCCCCCCCCCCCCCCCOC[C@H](COP(=O)([O-])OCC[N+](C)(C)C)OC(C)=O
- ADP [ADP(3−)]: CHEBI:456216; formula C10H12N5O10P2, charge -3; SMILES Nc1ncnc2c1ncn2[C@@H]1O[C@H](COP(=O)([O-])OP(=O)([O-])[O-])[C@@H](O)[C@H]1O
- phosphate [hydrogenphosphate]: CHEBI:43474; formula HO4P, charge -2; SMILES O=P([O-])([O-])O
- H(+) [hydron]: CHEBI:15378; formula H, charge 1; SMILES [H+]
Reaction SMILES (left to right): CCCCCCCCCCCCCCCCOC[C@H](COP(=O)([O-])OCC[N+](C)(C)C)OC(C)=O.NC1=NC=NC2=C1N=CN2[C@@H]1O[C@H](COP(=O)([O-])OP(=O)([O-])OP(=O)([O-])[O-])[C@@H](O)[C@H]1O.[H]O[H]>>CCCCCCCCCCCCCCCCOC[C@H](COP(=O)([O-])OCC[N+](C)(C)C)OC(C)=O.NC1=NC=NC2=C1N=CN2[C@@H]1O[C@H](COP(=O)([O-])OP(=O)([O-])[O-])[C@@H](O)[C@H]1O.O=P([O-])([O-])O.[H+]
Status: approved, transport across a membrane, chemically balanced.

Literature: PMID:11463358

These participants make up RHEA:49484: 1-O-hexadecyl-2-acetyl-sn-glycero-3-phosphocholine(in) + ATP + H2O = 1-O-hexadecyl-2-acetyl-sn-glycero-3-phosphocholine(out) + ADP + phosphate + H(+)
